# Neomycin Action Pathway (SMP0126752, PW128356)

Organism: Homo sapiens
Category: Metabolite Pathway / Drug Action

## Summary
Neomycin is an antibiotic agent from the aminoglycoside family. It is administered as an oral tablet and as a topical ointment to treat bacterial infections. Neomycin is derived from Streptomyces fradiae by-products. There are three components A, B, and C, component B is the most active. This aminoglycoside is effective against gram-positive and gram-negative bacteria. It acts by binding to the 30S ribosomal subunit disrupting protein synthesis and inhibiting further translation. Specifically, this drug binds the 30S ribosomal protein S12. Due to its low absorption, overdosing is unlikely to occur, although a prolonged administration can cause the risk of neurotoxicity, ototoxicity, and nephrotoxicity in humans.

## Compounds and other labels in the diagram
Bacterial Ribosome; Neomycin; Protein

## References
PMID 15544091, PMID 7928043, PMID 29126136